A drug

Properties
- Formula: C22H20N2O5
- Exact mass: 392.1372
- Mol weight: 392.40

Efficacy
- Antidiabetic, Hypoglycemic, Peroxisome proliferator-activated receptor (PPAR) gamma agonist

Targets
- NR1C3 (PPARG)

Pathways of the targets
- PPAR signaling pathway (hsa03320)

Class
- Antidiabetic agent
- DG01685  Insulin sensitizer
- DG01795  PPAR gamma agonist
- DG01732  Non-thiazolidinedione type PPAR agonist

This drug is Reglitazar (JAN/INN).
KEGG drug D01971

Classification
- Drug groups > Antidiabetic agent > DG01685  Insulin sensitizer > DG01795  PPAR gamma agonist > DG01732  Non-thiazolidinedione type PPAR agonist
- Target-based classification of drugs > Nuclear receptors > Thyroid hormone like receptors > Peroxisome proliferator-activated receptor (PPAR) > NR1C3 (PPARG)

Cross-references
- CAS: 170861-63-9
- PubChem: 7849033
- LigandBox: D01971
